dTDP-3-amino-3,6-dideoxy-alpha-D-glucopyranose N,N-dimethyltransferase
EC 2.1.1.235
Class: Transferases > Transferring one-carbon groups > Methyltransferases
Systematic name: S-adenosyl-L-methionine:dTDP-3-amino-3,6-dideoxy-alpha-D-glucopyranose 3-N,N-dimethyltransferase
Also called: TylM1

[Reaction]
* 2 S-adenosyl-L-methionine + dTDP-3-amino-3,6-dideoxy-alpha-D-glucopyranose = 2 S-adenosyl-L-homocysteine + dTDP-3-dimethylamino-3,6-dideoxy-alpha-D-glucopyranose

[Reactions in KEGG]
* dTDP-3-amino-3,6-dideoxy-D-glucose + 2 S-Adenosyl-L-methionine <=> dTDP-D-mycaminose + 2 S-Adenosyl-L-homocysteine + 2 H+ (R06439)

[Substrates]
* S-adenosyl-L-methionine; dTDP-3-amino-3,6-dideoxy-alpha-D-glucopyranose

[Products]
* S-adenosyl-L-homocysteine; dTDP-3-dimethylamino-3,6-dideoxy-alpha-D-glucopyranose

[Pathways]
* Polyketide sugar unit biosynthesis (map00523)
* Metabolic pathways (map01100)
* Biosynthesis of secondary metabolites (map01110)

[Comment]
* The enzyme is involved in the biosynthesis of mycaminose, an essential structural component of the macrolide antibiotic tylosin, which is produced by the bacterium Streptomyces fradiae.

[Orthologs]
* dTDP-3-amino-3,6-dideoxy-alpha-D-glucopyranose N,N-dimethyltransferase (tylMI, K13307)

[History]
* EC 2.1.1.235 created 2011

[References]
* Chen H et al. Expression, purification, and characterization of two N,N-dimethyltransferases, tylM1 and desVI, involved in the biosynthesis of mycaminose and desosamine. Biochemistry 41:9165-83 (2002) PMID:12119032
* Carney AE and Holden HM. Molecular architecture of TylM1 from Streptomyces fradiae: an N,N-dimethyltransferase involved in the production of dTDP-D-mycaminose. Biochemistry 50:780-7 (2011) PMID:21142177
